Decreased plasma RA level leads to Altered, Photoreceptor patterning
Key event relationship 1917, AOP-Wiki
Upstream event: Decreased plasma RA level
Downstream event: Altered, Photoreceptor patterning

Part of:
- Inhibition of retinaldehyde dehydrogenase leads to population decline (AOP 297)